Organism: Pectobacterium atrosepticum (strain SCRI 1043 / ATCC BAA-672) (Erwinia carotovora subsp. atroseptica)

Member: Bifunctional protein FolD, gene folD (ECA3149), UniProt Q6D2E6, EC 1.5.1.5, 3.5.4.9
  (6R)-5,10-methylene-5,6,7,8-tetrahydrofolate + NADP(+) = (6R)-5,10-methenyltetrahydrofolate + NADPH [RHEA:22812]
  (6R)-5,10-methenyltetrahydrofolate + H2O = (6R)-10-formyltetrahydrofolate + H(+) [RHEA:23700]
  Evidence for the pathway: by sequence model
Member: Serine hydroxymethyltransferase 1, gene glyA1 (ECA3250), UniProt Q6D246, EC 2.1.2.1
  (6R)-5,10-methylene-5,6,7,8-tetrahydrofolate + glycine + H2O = (6S)-5,6,7,8-tetrahydrofolate + L-serine [RHEA:15481]
  Cofactors: pyridoxal 5'-phosphate
  Location: Cytoplasm
  Function: Catalyzes the reversible interconversion of serine and glycine with tetrahydrofolate (THF) serving as the one-carbon carrier. This reaction serves as the major source of one-carbon groups required for the biosynthesis of purines, thymidylate, methionine, and other important biomolecules. Also exhibits THF-independent aldolase activity toward beta-hydroxyamino acids, producing glycine and aldehydes, via a retro-aldol mechanism.
  Evidence for the pathway: by sequence model
Member: Serine hydroxymethyltransferase 2, gene glyA2 (ECA4046), UniProt Q6CZV5, EC 2.1.2.1
  (6R)-5,10-methylene-5,6,7,8-tetrahydrofolate + glycine + H2O = (6S)-5,6,7,8-tetrahydrofolate + L-serine [RHEA:15481]
  Cofactors: pyridoxal 5'-phosphate
  Location: Cytoplasm
  Function: Catalyzes the reversible interconversion of serine and glycine with tetrahydrofolate (THF) serving as the one-carbon carrier. This reaction serves as the major source of one-carbon groups required for the biosynthesis of purines, thymidylate, methionine, and other important biomolecules. Also exhibits THF-independent aldolase activity toward beta-hydroxyamino acids, producing glycine and aldehydes, via a retro-aldol mechanism.
  Evidence for the pathway: by sequence model

Pathway: tetrahydrofolate interconversion (one-carbon metabolism) in Pectobacterium atrosepticum (strain SCRI 1043 / ATCC BAA-672) (Erwinia carotovora subsp. atroseptica).
